Il1rap
Organism: Mus musculus
Protein name: Interleukin-1 receptor accessory protein

Ligands in cell-cell communication lists:
- Il1a (Interleukin-1 alpha): listed by Baccin 2020, Cain 2020, CellTalkDB, ConnectomeDB2025, NicheNet v1, OmniPath ligrecextra, Skelly 2018, Yuzwa 2016; stimulation; Interleukin; secreted ligand; curators' verdict: not expressed; PMID 9820540, 9862719, 17507369, 7775431
- Il1b (Interleukin-1 beta): listed by Baccin 2020, Cain 2020, CellTalkDB, ConnectomeDB2025, NicheNet v1, OmniPath ligrecextra, Skelly 2018, Yuzwa 2016; stimulation; Interleukin; secreted ligand; curators' verdict: correct; PMID 9820540, 11418113, 20802483, 22426547, 16306937, 7775431
- Il33 (Interleukin-33): listed by CellTalkDB, ConnectomeDB2025, NicheNet v1, OmniPath ligrecextra; inferred from the human pair; predicted; stimulation; PMID 20200353, 17675517, 18003919, 18450470, 19996325, 19836339
- Il1f6: listed by CellTalkDB, NicheNet v1; predicted; PMID 14734551
- Il1f8: listed by CellTalkDB, NicheNet v1; predicted; PMID 14734551
- Il1f9: listed by CellTalkDB, NicheNet v1; predicted; PMID 14734551
- Il36a (Interleukin-36 alpha): listed by ConnectomeDB2025, OmniPath ligrecextra; stimulation; PMID 14734551
- Il36b (Interleukin-36 beta): listed by ConnectomeDB2025, OmniPath ligrecextra; stimulation; PMID 14734551
- Il1rn (Interleukin-1 receptor antagonist protein): listed by OmniPath ligrecextra; inhibition
- Il36g (Interleukin-36 gamma): listed by ConnectomeDB2025; PMID 14734551
- Il36rn (Interleukin-36 receptor antagonist protein): listed by OmniPath ligrecextra; inhibition
- Ptprd (Receptor-type tyrosine-protein phosphatase delta): listed by ConnectomeDB2025; PMID 22357843, 25908590
- Q3U0P4: listed by OmniPath ligrecextra; stimulation; PMID 14734551